Polypeptide chain elongation in Chromohalobacter israelensis (strain ATCC BAA-138 / DSM 3043 / CIP 106854 / NCIMB 13768 / 1H11) (Chromohalobacter salexigens)

Class: Protein biosynthesis

Member: Elongation factor P, gene efp (Csal_2531), UniProt Q1QUI0
  Location: Cytoplasm
  Function: Involved in peptide bond synthesis. Alleviates ribosome stalling that occurs when 3 or more consecutive Pro residues or the sequence PPG is present in a protein, possibly by augmenting the peptidyl transferase activity of the ribosome. Modification of Lys-34 is required for alleviation.
  Evidence for the pathway: by sequence model
